3-Methylthiopropyl-desulfoglucosinolate (cpd17434) in ModelSEED biochemistry

formula C11H21NO6S2, charge 0; SMILES CSCCC/C(=N/O)S[C@@H]1O[C@H](CO)[C@@H](O)[C@H](O)[C@H]1O; InChIKey OYTRJEKRRFSKHF-IIPHORNXSA-N

Synonyms: 3-(methylsulfanyl)propyl-desulfoglucosinolate; 3-(methylthio)propyl-desulfoglucosinolate

KEGG C17244; MetaCyc 3-METHYLTHIOPROPYL-DESULFO-GLUCOSINOLATE

Formed in:
- UDP-glucose + 4-Methylthiobutylthiohydroximate => UDP + 3-Methylthiopropyl-desulfoglucosinolate (rxn14074, EC 2.4.1.195)
- 4-Methylthiobutylthiohydroximate + UDP-GLUCOSE => UDP + 3-Methylthiopropyl-desulfoglucosinolate (rxn23783, EC 2.4.1.195)
Consumed in:
- 3-phosphoadenylylsulfate + 3-Methylthiopropyl-desulfoglucosinolate <=> Adenosine 3-5-bisphosphate + H+ + Glucoiberverin (rxn14133, EC 2.8.2.-)